Text mining of the figure suggests these Homo sapiens genes: ST6GAL1, ST6GAL2, ST8SIA6, ST8SIA1, ST8SIA3, ST8SIA4, ST8SIA5, ST8SIA2, ST6GALNAC4, ST6GALNAC2, ST6GALNAC5, ST6GALNAC1, ST6GALNAC6, ST6GALNAC3, ST3GAL5, ST3GAL3, ST3GAL1, ST3GAL6, ST3GAL2, ST3GAL4, GNE, NANS, NANP, CMAS

Caption: The biosynthesis pathway of sialylation. The nucleotide sugar UDP-GlcNAc, the production of hexosamine pathway, is converted into ManNAc by UDP-GlcNAc 2-epimerase (whose encoding gene is GNE in human). ManNAc is metabolic precursor for the synthesis of sialic acid and produces Neu5Ac in the cytosol, which then enters the nucleus to produce CMP-Neu5Ac. CMP-Neu5Ac are transported into Golgi where they are used by ST3GAL1-6, ST6GAL1-2/ST6GALNAC1-6, ST8SIA4 to produce α-2,3-, α-2,6- and α-2,8-linked sialoglycoproteins or gangliosides, respectively. Finally, sialosides are recycled by neuraminidases, regenerating sialic acid monomers that can be re-used
Paper: Sialylation is involved in cell fate decision during development, reprogramming and cancer progression. Fenjie Li, et al. Protein Cell. 2019 Aug;10(8):550-565. PMC6626595, F2
Pathway figure: Biosynthesis pathway of sialylation
